SynGO synapse annotation of Trpc5
Organism: Mus musculus
Type: Gene Ontology causal activity model
Rationale: Figure 6C: "To assess more directly the presence of TRP channels, synaptosomal preparations were immunostained for individual subunits." "localization of TRP channels to presynaptic terminals was determined using double immunostaining for the presynaptic marker synaptophysin (red) and individual TRP subunits (green), and was displayed as merged images. The percentages of synaptosomes with positive immunostaining for TRPC1 and TRPC5 over background were 50-80%. Also included is a panel (inset with TRPC1) of staining with secondary antibodies only, as background control (44). There was no significant immunostaining for TRPC4 or TRPC6 on isolated cortical terminals (not shown), although a prominent localization of TRPC4 to cortical neurons has been noted (94). There was also no positive staining for TRPC3 on synaptophysin-positive terminals, but there was significant non-terminal staining in the synaptosomal preparation (not shown)". Experimental description: "The intact isolated presynaptic nerve endings were purified as described previously (27). In brief, cortices from adult C57/Bl6J mice ..."
Gene products: Trpc5

Annotated activities:
1. activity of Trpc5 [cell fractionation, confocal microscopy, immunodetection assay: PMID 17928293]
   occurs in: presynapse [PMID 17928293]